SynGO synapse annotation of Stx4
Organism: Rattus norvegicus
Type: Gene Ontology causal activity model
Rationale: Fig.4: "Syntaxin 4 Localizes to Lateral Spine Domains" - "To determine whether endogenous Stx4 resides postsynaptically in vivo, we performed immunogold electron microscopy (EM) focusing on stratum radiatum of area CA1 of rat hippocampus, using antibodies against all plasma membrane syntaxins (1-4). Stx4 label was often found near the spine membrane at sites lateral to the PSD (Figures 4E and 4F). Occasional labeling was observed presynaptically, but quantitative analysis revealed a 4-fold postsynaptic enrichment of Stx4 (Figures 4F and 4G). In contrast, Stx1 immunogold labeling was enriched 2-fold in presynaptic compartments, while Stx2 and Stx3 were nearly evenly distributed between the pre and postsynaptic compartments (Figures (Figures4G4G and S2C). Analysis of the tangential distribution of postsynaptic Stx4 signal along the spine PM revealed a strong peak of labeling in lateral domains (Figure 4H) consistent with Stx4 enrichment just outside of the PSD." 19/6/2018 Pim - Based on the known transmembrane topology of the protein, the "integral component of ... membrane" term was chosen.. Experimental description: M&M: Hippocampal neuron cultures were prepared from E18 RAT embryos LTP experiments were performed using transverse hippocampal slices cut from C57Bl/6 MICE (350 mm,
Gene products: Stx4

Annotated activities:
1. activity of Stx4 [electron microscopy, immunodetection assay: PMID 20434989]
   occurs in: postsynaptic membrane (part of glutamatergic synapse (part of hippocampal formation)) [PMID 20434989]